LINC00239 (Homo sapiens): relations recorded in Comparative Toxicogenomics Database

LINC00239 is affected by benzo[a]pyrene [PMID 21871943, 27901495]; butanal [PMID 26079696]; fipronil [PMID 28991164]; propanal [PMID 26079696].